Paper: PMC12624314
Pathway figure: Azobenzene‐Based Glycomacrocycles: Synthesis, Photoisomerization, and Photomodulation of Liquid Crystal Helical Pitch with Helix Inversion
